# MleR regulon

Organism: Lactobacillus acidophilus NCFM
Source: RegPrecise 3
Regulator type: Transcription factor
Regulation mode: activator
Size: 1 genes in 1 operons
Method: comparative genomics reconstruction; positions are relative to the first gene's start codon

Regulated operons:
Operon mleS
  Site: TATTAATTTCATTTAAA at -363 (score 4.7)
  mleS (LBA1075): Malolactic enzyme

Biological process: Malate utilization
Effector: L-malate
Regulator family: LysR
Regulator locus tag: LBA1074
Regulog: MleR - Lactobacillaceae
